Pathway figure: Proposed model for the potential mechanism by which the C5aR1 inhibitor improves radiosensitivity involves the cGAS/STING signaling pathwayEnhanced cGAS/STING signaling may contribute to the therapeutic effects of C5aR1 inhibition in CRC treatment
Paper: C5aR1 and cGAS/STING and their possible involvement in radiosensitivity of colorectal cancer. Quoc Thao Trang Pham, et al. iScience. 2026 Mar 20;29(3). PMC12969006, F2
Automatic matches of the figure's words to Homo sapiens gene names (unchecked): C5AR1, CGAS, TBK1, RAD51, IRF3, IFNB1, CTNNB1
Automatic matches of the figure's words to Mus musculus gene names (unchecked): C5ar1, Cgas, Tbk1, Rad51, Irf3, Ifnb1, Ctnnb1

Caption: A proposed model for the potential mechanism by which the C5aR1 inhibitor improves radiosensitivity involves the cGAS/STING signaling pathwayEnhanced cGAS/STING signaling may contribute to the therapeutic effects of C5aR1 inhibition in CRC treatment. This includes the ability of cGAS/STING to eliminate tumor cells by recruiting immune cells, impairing DNA repair, and inducing intrinsic apoptosis. CRC, colorectal cancer cell; C5aR1, complement component 5a receptor 1; cGAS, cyclic GMP-AMP synthase; STING, stimulator of interferon genes; TBK1, TANK-binding kinase 1; NF-κB, nuclear factor κB; IRF3, interferon regulatory factor 3; DSBs, double-strand breaks; NHEJ, non-homologous end joining; HR, homologous recombination; IFNB1, interferon beta 1; DNA-PKCs, DNA-dependent protein kinase complexs; dNTPs, deoxyribonucleotide triphosphates; NAD+, nicotinamide adenine dinucleotide; Rad51, radiation-sensitive 51; TCF/LEF, T cell factor/lymphoid enhancer factor. Some graphical elements were created using BioRender (Pham, Q. (2026) https://BioRender.com/tf61v6z)
